DMGDH deficiency
KEGG variant 29958v1, Homo sapiens
Type: Loss of function
Gene: DMGDH  dimethylglycine dehydrogenase, mitochondrial precursor

[Variations]
mutations; OmimVar: 605849

[Networks]
Glycine, serine and arginine metabolism (nt06033)
Folate metabolism (nt06038)

[Diseases]
Dimethylglycine dehydrogenase deficiency (H01003)

[References]
Binzak BA et al. Cloning of dimethylglycine dehydrogenase and a new human inborn error of metabolism, dimethylglycine dehydrogenase deficiency. Am J Hum Genet 68:839-47 (2001) PMID:11231903
